ponzr1 (ZFIN:ZDB-GENE-070727-1)
GO-CAM causal activity model. Organism: Danio rerio.

Annotated activities:
- ponzr1 acts causally upstream of or within nephron tubule morphogenesis [mutant phenotype: PMID 22274699]
- ponzr1 acts causally upstream of or within embryonic viscerocranium morphogenesis [mutant phenotype: PMID 22274699]
- ponzr1 acts causally upstream of or within pronephric glomerulus morphogenesis [mutant phenotype: PMID 22274699]